Fulvestrant
Pelophylax lessonae, Comparative Toxicogenomics Database, MeSH D000077267

Interactions in context:
- Fulvestrant inhibits the reaction [anandamide results in increased expression of FAAH protein] (PMID 26586207)
- Fulvestrant inhibits the reaction [Estradiol results in increased expression of FAAH protein] (PMID 26586207)
